Tlr2
Organism: Mus musculus
Protein name: Toll-like receptor 2

Ligands in cell-cell communication lists:
Bgn (Biglycan): listed by Baccin 2020, Cain 2020, CellTalkDB, ConnectomeDB2025, LIANA mouse consensus, Skelly 2018; inferred from the human pair; ecm ligand; curators' verdict: correct; PMID 26689330, 16025156, 24480070
Vcan (Versican core protein): listed by Baccin 2020, Cain 2020, CellTalkDB, ConnectomeDB2025, LIANA mouse consensus, Skelly 2018; ecm ligand; curators' verdict: correct; PMID 19122641, 19608024
Hsp90b1 (Endoplasmin): listed by Cain 2020, CellTalkDB, ConnectomeDB2025, LIANA mouse consensus; inferred from the human pair; PMID 11912201
Sftpa1 (Pulmonary surfactant-associated protein A): listed by Baccin 2020, Cain 2020, ConnectomeDB2025, LIANA mouse consensus; inferred from the human pair; ecm ligand; curators' verdict: correct; PMID 11724772
Hmgb1 (High mobility group protein B1): listed by CellTalkDB, ConnectomeDB2025, NicheNet v1; predicted; PMID 20192808, 29567318, 29957254, 19143470
Hras (GTPase HRas): listed by Cain 2020, CellTalkDB, Skelly 2018; PMID 15496409
Anxa2 (Annexin A2): listed by ConnectomeDB2025, LIANA mouse consensus; PMID 26885373
Apoc3 (Apolipoprotein C-III): listed by Cain 2020, Skelly 2018
Ccn1 (CCN family member 1): listed by CellTalkDB, ConnectomeDB2025; inferred from the human pair; PMID 32144270
Dcn (Decorin): listed by ConnectomeDB2025, LIANA mouse consensus; PMID 22087031
Saa1 (Serum amyloid A-1 protein): listed by ConnectomeDB2025, LIANA mouse consensus; PMID 18566366
Cd14 (Monocyte differentiation antigen CD14): listed by CellTalkDB; PMID 28765651
Dcpp3: listed by Baccin 2020; other ligand; curators' verdict: not expressed
Ear11: listed by LIANA mouse consensus
Ear5: listed by LIANA mouse consensus
Ear6: listed by Baccin 2020; other ligand; curators' verdict: not expressed
Il4 (Interleukin-4): listed by CellTalkDB; PMID 12600829, 12692544
Prg4 (Proteoglycan 4): listed by ConnectomeDB2025; inferred from the human pair; PMID 26643105
S100a8 (Protein S100-A8): listed by ConnectomeDB2025; PMID 26329314
Saa2 (Serum amyloid A-2 protein): listed by LIANA mouse consensus
Sbpl: listed by ConnectomeDB2025; inferred from the human pair; PMID 20802527
Sftpd (Pulmonary surfactant-associated protein D): listed by ConnectomeDB2025; inferred from the human pair; PMID 16834340
Tgfb1 (Transforming growth factor beta-1 proprotein): listed by NicheNet v1; predicted
Wnt5a (Protein Wnt-5a): listed by ConnectomeDB2025; inferred from the human pair; PMID 31098409
Zg16 (Zymogen granule membrane protein 16): listed by Cain 2020